# Granisetron
KEGG drug group DG00061

## Class
* Gastrointestinal agent
* DG01489  5-HT3-receptor antagonist
* DG01762  Antiemetic
* Metabolizing enzyme substrate
* DG01891  CYP1A1 substrate
* DG01633  CYP3A/CYP3A4 substrate
* DG02913  CYP3A4 substrate

## Members
* D04370  Granisetron (JAN/USAN/INN)  <US>
* D00677  Granisetron hydrochloride (JAN/USP)  <JP/US>

## Comment
* ATC code: A04AA02
